Organism: Lentinus sajor-caju (Oyster mushroom) (Pleurotus sajor-caju)

Sub-pathway: pyruvate from D-glyceraldehyde 3-phosphate
Step 1 of 5: Glyceraldehyde-3-phosphate dehydrogenase, gene GPD, UniProt Q9UW96, EC 1.2.1.12
  D-glyceraldehyde 3-phosphate + phosphate + NAD(+) = (2R)-3-phospho-glyceroyl phosphate + NADH + H(+) [RHEA:10300]
  Location: Cytoplasm

Pathway: glycolysis (carbohydrate degradation) in Lentinus sajor-caju (Oyster mushroom) (Pleurotus sajor-caju).
